Ortholog: rod cGMP-specific 3',5'-cyclic phosphodiesterase subunit beta
KEGG ortholog K13756
Symbol: PDE6B
EC: 3.1.4.35

[Reactions catalysed]
  3',5'-Cyclic GMP + H2O <=> GMP (R01234)

[Pathways]
  Purine metabolism (map00230)
  Metabolic pathways (map01100)
  Phototransduction (map04744)

[Diseases]
  Retinitis pigmentosa (H00527)
  Congenital stationary night blindness (H00787)

[Functional classification]
  Enzymes > 3. Hydrolases > 3.1  Acting on ester bonds > 3.1.4  Phosphoric-diester hydrolases > 3.1.4.35  3',5'-cyclic-GMP phosphodiesterase

[Genes in model organisms]
  Homo sapiens (human): PDE6B
  Mus musculus (house mouse): Pde6b
  Rattus norvegicus (rat): Pde6b
  Danio rerio (zebrafish): pde6b

[Cross-references]
  GO: 0047555

[References]
  Omori K and Kotera J. Overview of PDEs and their regulation. Circ Res 100:309-27 (2007) doi:10.1161/01.RES.0000256354.95791.f1
  Lugnier C. Cyclic nucleotide phosphodiesterase (PDE) superfamily: a new target for the development of specific therapeutic agents. Pharmacol Ther 109:366-98 (2006) doi:10.1016/j.pharmthera.2005.07.003
